Fluorouracil (part 1 of 8)
Homo sapiens, Comparative Toxicogenomics Database, MeSH D005472

Fluorouracil results in increased expression of mRNA:
- ANKRD11, ANKRD36, APOBEC3C, ARL4C, C14orf132, CALB2, CCDC186, CCN3, CCNG2, CD24, DDIT4, DDX39B, DNER, DUSP6, EPPK1, HMGN5, IMPA2, JAG1, KIAA0040, KLHL24, MALAT1, MAMDC2, MAML2, MAN1A1, MAP2, MAST4, NBPF10, PDF, PLEKHB1, PNRC1, PPFIBP1, SDCCAG8, SEMA3A, SLC16A6, SMCHD1, SMIM14, SNTB1, SOX4, SYTL2, TMEM74, TP53INP1, TRIB2, ZBTB18 (PMID 16510598)
- APAF1, ATF3, BAK1, BCL2L1, BIRC3, CDK2, CEBPB, CUL5, DIABLO, EPAS1, HRAS, HSPB8, ID1, ID2, JUN, JUNB, KLF4, MAF, MAPKAP1, MYBL2, OAS2, PANK1, PCNA, PHLDA3, RBM14, RPS27L, RRM2B, S100A10, SERTAD1, SFN, SMURF1, SOCS1, STAT3, TGFB1, TGFBR3, TNFAIP3, TNFRSF11B, TNFRSF18 (PMID 16557594)
- ADIRF, ANKRD1, ANXA3, BIRC2, BNIP3L, CYFIP2, EIF5, FBLN1, FHL3, FOS, IFI6, IFIT1, INSIG1, MCMBP, NTN4, PARP14, SCD, SERPINA5, SNORD22, SPRY1, VEGFA, ZDHHC9 (PMID 17039268)
- BRCA1, BTN3A3, CCNE1, HLA-F, HLA-G, HSPA2, IFI35, IFIT2, IFITM1, IFITM4P, IFNAR2, IRF9, ISG15, MR1, OPTN, PLAT, RND2, RPL21P4, RPL23AP1, SAA1, SCCPDH, VAT1 (PMID 16101138)
- CAV1, CAV2, DLK1, EFEMP1, GLIPR1, GPR87, HAND2, HDAC9, HGF, LRATD1, MCF2, NFE2L3, NT5E, PLAU, PTEN, SCG2, SERPINI1, SHISA9, SPOCK1, THSD7A, TIMP3, VGF (PMID 24737281)
- ANXA2, CCNG1, CDK1, CFLAR, ECHS1, FAS, FXYD3, HSPE1, RAF1, RPL23, RPS28, SAT1, SMS, TMSB10, TMSB4X (PMID 15152939)
- BTG2, DRAM1, EEF1A1, GPX1, IKBIP, PLK2, PPM1D, S100A2, SERPINB5, SESN1, TAP1, TNFRSF10B, TRIAP1, ZMAT3 (PMID 17982676)
- DHX15, DKK4, EIF4E, GPR132, IREB2, NFIC, ORC6, PRPS1, SPRR1A, SRP72, TSC2, TSHZ1 (PMID 16584549)
- ATP5PF, CASP10, CASP7, FOXL2, NDUFAF1, NDUFB2, NDUFV3, RIPK1, SPTAN1, STAT1, UQCR11 (PMID 34151400)
- BIRC5, DHFR, DTYMK, FANCG, FEN1, IRAK1, MALT1, RAD23B, TYMS, UPP1 (PMID 15109396)
- CENPQ, CSTF3, DDB2, GPR35, PPP1R15A, RPRD1B, RSRC2, SLC3A2, TCF19, ZNF473 (PMID 15331170)
- CES2, CHI3L1, EPHX1, FDXR, GADD45A, GDF15, GSTP1, ID3, TP53I3, XBP1 (PMID 15205334)
- AREG, AVEN, CCND3, CDC6, CDCA5, PPP2CB, RRM2, SERPINB2, TAX1BP3 (PMID 16709241)
- GART, IMPDH2, NT5M, PAICS, TK2 (PMID 19219653)
- BNIP1, DTWD1, YARS2, ZNF282 (PMID 33770205)
- MEOX1, MESP2, TCF15, WNT5A (PMID 31711903)
- BCL2, CASP3, FKBPL (PMID 14503796)
- IL1B, KRT16, MMP1 (PMID 19528421)
- CDKN1A, MDM2 (PMID 14665630)
- CXCL8, IL6 (PMID 35147423)
- EDN1, KITLG (PMID 19098008)
- EGR1, THBS1 (PMID 18757417)
- EIF2AK3, ERN1 (PMID 32535746)
- BAX (PMID 15641988)
- BBC3 (PMID 16481741)
- CASP8 (PMID 17637740)
- CCN1 (PMID 17699798)
- DDIT3 (PMID 17355264)
- DPYD (PMID 16568373)
- GRAMD4 (PMID 21127500)
- IFNAR1 (PMID 17088986)
- MVP (PMID 15750632)
- PARP1 (PMID 28599477)
- PTGS2 (PMID 15846114)
- SESN2 (PMID 22525470)
- SIRT4 (PMID 39241941)
- SLC29A1 (PMID 16868479)
- SLC2A1 (PMID 16595493)
- TAP2 (PMID 20737486)
- TLR3 (PMID 18779317)
- TNFRSF10A (PMID 26544897)
- TNFSF10 (PMID 19106633)
- TNFSF13 (PMID 18423122)
- TP53 (PMID 12792779)
- TXNIP (PMID 18930000)
- XAF1 (PMID 28507149)
- XIAP (PMID 16628085)

Fluorouracil results in decreased expression of mRNA:
- ALKBH8, AP4S1, ATG12, AVEN, BRIX1, CAV2, CDC25A, CDC73, CPA4, CRIM1, DBF4, DICER1, EFHD2, EREG, F3, FAM76B, FGF2, FNDC3B, FOLR1, H4C3, HS6ST2, MKX, MPP7, MTAP, NAF1, NOM1, NPM3, NRIP1, PDXK, PRPS2, PSMB10, RGS2, RRP15, SERF2, SNRNP48, SWAP70, TFDP1, TMEM33, TPI1, TSR1, TTYH2, U2SURP, WDR4, ZBTB20, ZNF367 (PMID 16510598)
- ACTG2, ADSS2, AGAP3, ARPC3, BIRC5, BUB1, CCNC, CCNG1, CDC25B, EPRS1, F2, GNB2, HMG20B, KPNA3, LIPH, MBNL1, MCM3, NBL1, NEK1, NEK4, NEK9, PDAP1, PDIA4, PDXP, PLK1, PVT1, RAB8A, RARRES2, RCC1, RNF4, SLC16A1, SRRM1, STAU1, SYMPK, THOC1, TOP1, TP53, VPS52, YWHAE (PMID 16709241)
- ABHD12B, CDH6, CDX2, CER1, COL2A1, CRIPTO, DNAH2, EDNRB, FABP7, HOXA1, HOXB3, HOXD1, LEFTY2, LGR5, LHX1, MYL4, NANOG, POU5F1, PRRX1, SFRP2, SOX17, STOM, TMEM150C, TNFRSF19, TYRP1, WNT8A (PMID 24737281)
- ACAD9, AQP12B, AQP6, CASP2, DFFA, E2F1, E2F2, E2F4, FADD, FASTK, FIBCD1, FOXM1, JMJD4, KIF14, KIF26B, LMNB1, LMNB2, NDUFAF3, SLC25A27, SLC9A3, SMIM10L2A, SREBF2, TMEM187, UCP2, UQCRC2 (PMID 34151400)
- BUB1B, CCNB2, CDKN2C, DUT, FANCC, FBXO5, HDAC4, IGFBP5, KDM5A, MSH2, MYB, MYC, NFIB, PLOD2, PPP1R2, RAD54B, RBBP4, RPL37, RRM2, UBE2C, VAV3 (PMID 16557594)
- CDC6, CEP55, EGR1, FGG, H4C2, KCTD12, LPAR6, MAD2L1, MARCKS, MT1X, NEK6, PAQR8, PCLAF, PDCD6IP, PRRG1, PTEN, RAB11A, SUPV3L1, SYNCRIP, TUBA8, TUBB (PMID 17039268)
- AURKA, CCNA2, CCNB1, CDK1, COL12A1, ITGB4, KLF6, MKI67, PLK1, PTGS2, PTTG1, SQLE, TOP2A (PMID 15205334)
- ADCY9, AMPD2, CTPS1, ENTPD1, GUCY1B1, POLA1, TXNRD1, UCK2 (PMID 19219653)
- FARS2, H2BC12, H3-7, HNRNPA1, LRP8, NAIP, PRPF18, SMN2 (PMID 16101138)
- ANGPTL3, APOB, APOC3, HSPA5, MTTP, P4HB (PMID 32535746)
- BORA, CDCA8, CKS2, KPNA2, PRC1, PSRC1 (PMID 17374387)
- ANLN, CRYZ, ECT2, SCD, VEGFA (PMID 17982676)
- GLI1, PTCH1, SHH, SMO, SUFU (PMID 18776995)
- ANXA4, BNIP3L, DPYD, PDCD4 (PMID 15109396)
- BAX, BRAF, CDKN1A (PMID 38423379)
- FOXG1, OTX2, PAX6 (PMID 30518710)
- NEUROG2, OLIG3, PAX3 (PMID 31711903)
- BCL2L1, CFLAR (PMID 17045692)
- CASP8, CASP9 (PMID 23941782)
- CCNE1, CDKN1B (PMID 18930000)
- LPO, MTOR (PMID 34748853)
- SLC15A1, SLC2A1 (PMID 16253763)
- ABCB1 (PMID 17287894)
- ABCB6 (PMID 20737486)
- BCL2 (PMID 15996812)
- BRCA1 (PMID 15607317)
- CCND1 (PMID 31587439)
- ERCC1 (PMID 17016597)
- HIF1A (PMID 39241941)
- IHH (PMID 25190613)
- MGMT (PMID 17487405)
- TERT (PMID 16455633)
- TUBB2A (PMID 33770205)
- TYMP (PMID 16568373)
- XIAP (PMID 28599477)

Fluorouracil affects the expression of mRNA:
- AKAP12, AKR1B10, AKR1C1, AKR1C3, ANKRD11, ANKRD13C-DT, ANKRD36B, ATOH8, BCKDHA, C1orf35, C4BPB, CCNJL, CD38, CD52, CDIPT, CSNK1E, CST8, CXCL8, CXCR4, CYP2F1, CYP3A4, DARS1, E2F8, EEIG1, EMC1, FAM114A1, FAM20C, FOXC1, GINS2, GP1BB, GPR137C, GRHL3, GRINA, H2AX, H4C14, HAPLN2, HM13, HSD17B2, HTR7, KLK15, KRT17, KRT6A, MAP3K20, MCM10, MDFIC, MEF2B, MFN2, MRAS, MYLIP, NEUROD1, NKIRAS1, NUPR1, PLAU, PRKCZ, PRSS2, PUM1, PURA, R3HDM2, RAX2, RCBTB2, RDX, REST, REV1, RPS26, S100A2, SAMHD1, SCN2B, SCNN1B, SETD5, SFN, SLC25A23, SLC48A1, SLCO2A1, SPINK4, SPRR1B, SPRR3, STARD7, TAF3, TJP3, TMEM40, TPP1, TRIB3, UNC5B, VPREB3, VPS35, WBP4, ZC3H3 (PMID 16584549)
- AKT1, APAF1, ARHGDIB, ATF6, ATP5F1D, ATP5PB, BIRC3, CASP3, CASP6, COX14, COX5B, COX6C, COX7C, COXFA4, FOSL1, HNF1A, HNF4A, KRT18, LIMK1, MADD, MAP3K1, NDUFA6, NDUFAB1, NDUFAF4, NDUFB10, NDUFB9, NDUFC1, NDUFV1, NFE2L2, PARP1, PGR, PRDM14, PTK2, SDHD, SREBF1, TCF3, TNFRSF1A, TNFSF10, TRADD, TRAP1, UQCR10, UQCRFS1, UQCRH, ZNF263 (PMID 34151400)
- ATF3, CCN2, CDK5R1, CPXM1, CRHBP, DCT, DPYSL3, EGR1, ELN, ELOA, EPYC, ERBB2, FBLN1, FOS, GEM, JUN, MCM4, MMP9, NR4A1, RAB21, RB1, RGS1, RGS16, RRM2, SPON1, THBS1 (PMID 15205334)
- CCNA2, CDC45, CDC6, CDK1, DHFR, MAD2L1, TK1, UBE2T (PMID 16557594)
- BAX, CCNA1, CCND1, MYC (PMID 23941782)
- BCL2L1 (PMID 16929163)
- TYMS (PMID 18794807)

Fluorouracil results in increased expression of protein:
- ABCC6, BEAN1, CASP4, CCND2, CPE, CRABP1, CRIM1, CTSH, FILIP1L, G0S2, GAMT, H2BC12, HTRA1, KHK, MT1E, MT1M, OLFM1, PFN2, PLOD2, PROM1, SMARCA1 (PMID 15352031)
- ACADL, ADSS2, AMT, BARX2, CASP3, CASP8, CIDEB, EIF3H, EIF4H, GSTT1, H1-3, HINT1, HNRNPC, M6PR, MAPK13, NDUFA10, PDAP1, PPP3CA, PTGR1, TERF2, UXT (PMID 15585135)
- ATF3, BBC3, CDKN1A, FAS, FDXR, GDF15, MDM2, PLK3, PPM1D, SESN1, TP53I3 (PMID 14665630)
- AKT2, CASP9, CDC40, CUL4B, ELMO2, PPIE, PPP1R17, SNAP29, TANK (PMID 16803524)
- ARFGAP1, MYO1E, RRM1, SPATA25, SRSF11, UPP1 (PMID 15331170)
- TNFRSF10A, TNFRSF10B, TNFRSF10C, TNFRSF10D (PMID 15585621)
- CHEK1, PLK1, PTTG1 (PMID 15016801)
- MMP9, SNAI2, VIM (PMID 26310874)
- ATF4, DDIT3 (PMID 29879413)
- DAPK1, ETS1 (PMID 30177839)
- DPYD, TYMS (PMID 15865071)
- IFNAR1, IFNAR2 (PMID 17088986)
- MFN1, MFN2 (PMID 30518710)
- ABCB1 (PMID 15239124)
- ANGPT1 (PMID 17786339)
- BAK1 (PMID 15489892)
- BAX (PMID 15641988)
- BCL2L1 (PMID 19116755)
- BCL2L11 (PMID 29054700)
- BIRC5 (PMID 17399942)
- CCN1 (PMID 17699798)
- CCNE1 (PMID 9930367)
- CD274 (PMID 17920123)
- EDN1 (PMID 1606078)
- GADD45A (PMID 19003803)
- MVP (PMID 15750632)
- MYC (PMID 16709241)
- NFKBIA (PMID 16929163)
- NOS2 (PMID 12150722)
- PDF (PMID 16510598)
- PTGS2 (PMID 15896711)
- SIRT4 (PMID 39241941)
- THBS1 (PMID 18757417)
- TNFSF10 (PMID 19106633)
- TP53 (PMID 12082016)
- XAF1 (PMID 28507149)
- XIAP (PMID 16628085)

Fluorouracil results in decreased expression of protein:
- AHNAK, ALCAM, ALDH1A3, ANXA1, APOBEC3C, ATP9A, BCAR3, CAV1, CCND1, CD8B, CDH1, CLDN4, CLEC11A, COL4A2, CST7, DKK1, EFNB2, F12, FOXN3, GNE, HBE1, HSPA1B, HSPA4, ID2, IGFBP6, KLK6, KRT5, KRT86, L1CAM, LGALS7, MAGEA12, MAGEA2, MAGEA6, MAGEB2, MDFI, MSX2, MYOF, NTRK2, NTSR1, PIR, PPARG, PRODH2, RAMP1, RBP1, RRBP1, S100A2, S100A3, S100A4, S100P, SCG2, SCNN1A, SLC16A6, TAGLN, TNNI3, TNNT1, ZBTB7A (PMID 15352031)
- BDH1, BUB3, CTTN, CYTH3, EIF2B2, ERP29, KRAS, MYC, NUCKS1, PCDHA5, RPL3, SNAPC1 (PMID 15585135)
- MAD2L2, RGS13, SERPINB4, USP14 (PMID 16803524)
- BCL2, BID, CDKN1A (PMID 15754201)
- ANGPT2, VEGFA (PMID 17786339)
- CCNA2, CCNB1 (PMID 15546879)
- ERBB2, SRC (PMID 39334374)
- IHH, SMO (PMID 25190613)
- BAX (PMID 11062132)
- BCL2 (PMID 37625625)
- BCL2L1 (PMID 17399942)
- BIRC5 (PMID 16929163)
- CCNB2 (PMID 17982488)
- CDKN2A (PMID 17982676)
- CFLAR (PMID 16373718)
- CLDN2 (PMID 26310874)
- EGFR (PMID 17918158)
- HIF1A (PMID 27163855)
- HK2 (PMID 16595493)
- HSPA5 (PMID 29879413)
- IKBKB (PMID 30177839)
- MGMT (PMID 17487405)
- MT2A (PMID 28507149)
- PCNA (PMID 18205257)
- PTCH1 (PMID 18776995)
- PTGS2 (PMID 16340194)
- RELA (PMID 19003803)
- RPS27L (PMID 18056458)
- TYMS (PMID 35608750)
- UBE2C (PMID 27129209)

Fluorouracil results in increased phosphorylation of protein:
- AKT1, EGFR, SRC (PMID 18794807)
- NFKB1, NFKBIA, RELA (PMID 26310874)
- EIF2AK3, EIF2S1 (PMID 29879413)
- MAPK1, MAPK3 (PMID 24095863)
- BCL2 (PMID 7654318)
- H2AX (PMID 26544897)
- HSPB2 (PMID 18757417)
- MDM2 (PMID 25744307)
- RB1 (PMID 9930367)
- TP53 (PMID 15489892)

Fluorouracil affects the expression of protein:
- BCL2, CCNA1, CCND1 (PMID 23941782)
- HOXC11, SNHG15 (PMID 15331170)
- BCL2L1 (PMID 16929163)
- MCL1 (PMID 21036698)
- TSHB (PMID 17649788)
- TYMS (PMID 18794807)
- UNG (PMID 16951200)

Fluorouracil results in increased expression of:
- CASP3, FAS, PARP1 (PMID 11300326)
- BAX, TP53 (PMID 11750847)
- BAK1 (PMID 9792140)
- CDKN1A (PMID 14646558)
- SLC29A1 (PMID 18383843)

Fluorouracil results in increased cleavage of protein:
- CASP3, CASP9 (PMID 17498489)
- CASP8, CTSB (PMID 19816940)
- CASP1 (PMID 15162350)
- CASP7 (PMID 26544897)
- LMNA (PMID 18497562)
- PARP1 (PMID 15996812)

Fluorouracil results in increased activity of protein:
- CASP8, CASP9 (PMID 10779637)
- DPYD, TYMS (PMID 16557585)
- CASP3 (PMID 10891390)
- HES1 (PMID 19147571)
- TNFSF10 (PMID 16373718)
- TP53 (PMID 18779317)

Fluorouracil results in decreased activity of protein:
- CAT, GSR (PMID 32752303)
- SLC15A1, SLC2A1 (PMID 16253763)
- DPYD (PMID 9893640)
- PROC (PMID 2297659)
- TERT (PMID 16929163)
- TYMS (PMID 12739060)

Fluorouracil results in decreased expression of:
- CD63, ITGB2 (PMID 15485462)
- E2F2, MKI67 (PMID 11300326)
- BCL2 (PMID 9388485)
- BCL2L1 (PMID 12442003)
- TRAF2 (PMID 10891390)

Fluorouracil affects the localization of protein:
- EGR1 (PMID 18757417)
- HIF1A (PMID 17066447)
- PTCH1 (PMID 18776995)
- TPP2 (PMID 20643100)

Fluorouracil results in decreased phosphorylation of protein:
- MAPK1, MAPK3, PTK2 (PMID 37625625)
- STAT3 (PMID 18161298)

Fluorouracil results in increased expression of protein modified form:
- MDM2, TP53 (PMID 30177839)
- CASP3 (PMID 32634519)

Fluorouracil results in decreased degradation of protein:
- CDKN1A, TP53 (PMID 15625077)
- NFKBIA (PMID 10891390)

Fluorouracil affects the splicing of mRNA:
- GAPDH, HBB, NUCLEOLIN (PMID 17169984)

Fluorouracil affects the phosphorylation of protein:
- AKT1 (PMID 24095863)
- TP53 (PMID 23941782)

Fluorouracil results in decreased secretion of protein:
- APOB, APOC3 (PMID 32535746)

Fluorouracil results in increased secretion of protein:
- CXCL8, IL6 (PMID 35147423)

Fluorouracil results in decreased expression of protein modified form:
- MTOR (PMID 29054700)
- TERT (PMID 16455633)

Fluorouracil affects the activity of protein:
- NFKBIA (PMID 12941601)
- TP53 (PMID 35435491)

Fluorouracil results in increased susceptibility to protein:
- TNFSF10 (PMID 20876774)
- UMPS (PMID 17854773)

Fluorouracil results in decreased cleavage of protein:
- CASP3 (PMID 26310874)

Fluorouracil metabolite affects the activity of protein:
- DPYD (PMID 16761622)

Fluorouracil results in increased metabolism of protein:
- EXOSC10 (PMID 18567802)

Fluorouracil results in increased expression of mRNA alternative form:
- FDXR (PMID 22966307)

Fluorouracil results in decreased susceptibility to protein:
- HIF1A (PMID 17066447)

Fluorouracil results in increased expression of mRNA mutant form:
- KRAS (PMID 38423379)

Fluorouracil results in decreased expression of mRNA mutant form:
- PIK3CA (PMID 38423379)

Fluorouracil results in decreased localization of protein:
- SOX17 (PMID 24154490)

Fluorouracil results in decreased expression of mRNA alternative form:
- TERT (PMID 15003732)

Fluorouracil results in increased acetylation of protein mutant form:
- TP53 (PMID 27129209)

Interactions in context:
- TP53 protein affects the reaction [Fluorouracil results in decreased expression of AARS1 mRNA] (PMID 15016801)
- ABCB1 gene SNP affects the susceptibility to [Cisplatin co-treated with Fluorouracil] (PMID 21332314)
- ABCB1 protein affects the susceptibility to [Cyclophosphamide co-treated with Methotrexate co-treated with Fluorouracil] (PMID 12576456)
- ABCB1 protein affects the susceptibility to [Fluorouracil co-treated with Epirubicin co-treated with Cyclophosphamide] (PMID 12576456)
- [[Chlorpyrifos co-treated with decamethrin co-treated with polymarcine co-treated with Glyphosate] results in decreased susceptibility to Fluorouracil] which results in increased expression of ABCB1 mRNA (PMID 32800223)
- [[Chlorpyrifos co-treated with decamethrin co-treated with polymarcine co-treated with Glyphosate] results in decreased susceptibility to Fluorouracil] which results in increased expression of ABCB1 protein (PMID 32800223)
- [Paclitaxel results in increased expression of ABCB1] which results in decreased susceptibility to Fluorouracil (PMID 21833476)
- ABCB6 protein results in decreased susceptibility to Fluorouracil (PMID 25202056)
- ABCC1 protein affects the susceptibility to [Fluorouracil co-treated with Epirubicin co-treated with Cyclophosphamide] (PMID 12576456)
- [[Chlorpyrifos co-treated with decamethrin co-treated with polymarcine co-treated with Glyphosate] results in decreased susceptibility to Fluorouracil] which results in increased expression of ABCC1 mRNA (PMID 32800223)
- ABCC11 protein results in decreased susceptibility to Fluorouracil (PMID 18310281)
- ABCC2 protein affects the susceptibility to Fluorouracil (PMID 16217747)
- [[Chlorpyrifos co-treated with decamethrin co-treated with polymarcine co-treated with Glyphosate] results in decreased susceptibility to Fluorouracil] which results in increased expression of ABCC2 mRNA (PMID 32800223)
- 5-nitro-2-(3-phenylpropylamino)benzoic acid inhibits the reaction [ABCC5 protein results in decreased susceptibility to Fluorouracil] (PMID 15897250)
- ABCC5 protein results in decreased susceptibility to Fluorouracil (PMID 19077464)
- ABCC5 protein results in increased export of and results in decreased susceptibility to Fluorouracil (PMID 15897250)
- ABCC6 protein affects the susceptibility to Fluorouracil (PMID 15352031)
- ABCG2 mutant form inhibits the reaction [ERBB2 results in decreased susceptibility to Fluorouracil] (PMID 21712253)
- ABCG2 protein affects the susceptibility to [Fluorouracil co-treated with Epirubicin co-treated with Cyclophosphamide] (PMID 12576456)
- [[Chlorpyrifos co-treated with decamethrin co-treated with polymarcine co-treated with Glyphosate] results in decreased susceptibility to Fluorouracil] which results in increased expression of ABCG2 mRNA (PMID 32800223)
- [[Chlorpyrifos co-treated with decamethrin co-treated with polymarcine co-treated with Glyphosate] results in decreased susceptibility to Fluorouracil] which results in increased expression of ABCG2 protein (PMID 32800223)
- [ERBB2 results in increased expression of ABCG2] which results in decreased susceptibility to Fluorouracil (PMID 21712253)
- [Paclitaxel results in decreased expression of ABCG2] which results in decreased susceptibility to Fluorouracil (PMID 21833476)
- TP53 protein affects the reaction [Fluorouracil results in decreased expression of ACKR3 mRNA] (PMID 15016801)
- ACOT13 protein affects the susceptibility to Fluorouracil (PMID 16217747)
- ACOT7 protein affects the susceptibility to Fluorouracil (PMID 15548681)
- TP53 protein affects the reaction [Fluorouracil results in decreased expression of ACTL8 mRNA] (PMID 15016801)
- TP53 protein affects the reaction [Fluorouracil results in decreased expression of ACY1 mRNA] (PMID 15016801)
- TP53 protein affects the reaction [Fluorouracil results in decreased expression of ADAM10 mRNA] (PMID 15016801)
- TP53 protein affects the reaction [Fluorouracil results in decreased expression of ADAM3A mRNA] (PMID 15016801)
- TP53 protein affects the reaction [Fluorouracil results in decreased expression of ADAMTS9 mRNA] (PMID 15016801)
- ADD3 protein affects the susceptibility to Fluorouracil (PMID 16217747)
- ADGRG1 protein affects the susceptibility to Fluorouracil (PMID 16217747)
- ADGRG6 protein affects the susceptibility to Fluorouracil (PMID 16217747)
- ADGRL2 protein affects the susceptibility to Fluorouracil (PMID 16217747)
- ADM protein affects the susceptibility to Fluorouracil (PMID 16217747)
- TP53 protein affects the reaction [Fluorouracil results in decreased expression of AGR2 mRNA] (PMID 15016801)
- AHNAK protein affects the susceptibility to Fluorouracil (PMID 15352031)
- [Doxorubicin co-treated with Paclitaxel co-treated with Fluorouracil] results in increased expression of AIFM1 protein (PMID 16168113)
- AKR1C1 protein affects the susceptibility to Fluorouracil (PMID 16217747)
- AKR1C2 protein affects the susceptibility to Fluorouracil (PMID 16217747)
- AKR1C3 protein affects the susceptibility to Fluorouracil (PMID 16217747)
- AG 1879 inhibits the reaction [Fluorouracil results in increased phosphorylation of AKT1 protein] (PMID 18794807)
- [Apigenin co-treated with Fluorouracil] results in decreased expression of AKT1 protein (PMID 19885610)
- Fluorouracil results in decreased expression of and results in decreased phosphorylation of and results in decreased activity of AKT1 protein (PMID 17918158)
- Nicotine affects the reaction [Fluorouracil affects the phosphorylation of AKT1 protein] (PMID 24095863)
- [Leucovorin co-treated with Cisplatin co-treated with Fluorouracil] results in decreased expression of ALB protein (PMID 20180123)
- ALCAM protein affects the susceptibility to Fluorouracil (PMID 15352031)
- ALDH1A1 protein affects the susceptibility to Fluorouracil (PMID 16217747)
- ALDH1A3 protein affects the susceptibility to Fluorouracil (PMID 15352031)
- ALDH3A2 protein affects the susceptibility to Fluorouracil (PMID 16217747)
- TP53 protein affects the reaction [Fluorouracil results in decreased expression of ALG3 mRNA] (PMID 15016801)
- AMFR mRNA affects the susceptibility to [Paclitaxel co-treated with Fluorouracil co-treated with Doxorubicin co-treated with Cyclophosphamide] (PMID 16896004)
- ANG protein affects the susceptibility to Fluorouracil (PMID 16217747)
- ANGPT1 protein promotes the reaction [Fluorouracil results in increased expression of IFNA1 protein] (PMID 17786339)
- ANGPT2 protein promotes the reaction [Fluorouracil results in decreased expression of IFNA1 protein] (PMID 17786339)
- ANGPTL2 mRNA results in increased susceptibility to [Leucovorin co-treated with Fluorouracil co-treated with Irinotecan] (PMID 17327601)
- ANGPTL4 protein affects the susceptibility to Fluorouracil (PMID 16217747)
- TP53 protein affects the reaction [Fluorouracil results in decreased expression of ANLN mRNA] (PMID 15016801)
- TP53 protein inhibits the reaction [Fluorouracil results in decreased expression of ANLN mRNA] (PMID 17982676)
- TP53 protein affects the reaction [Fluorouracil results in decreased expression of ANP32E mRNA] (PMID 15016801)
- ANXA1 protein affects the susceptibility to Fluorouracil (PMID 15352031, 16217747)
- ANXA2 mRNA results in decreased susceptibility to Fluorouracil (PMID 15152939)
- TP53 protein affects the reaction [Fluorouracil results in increased expression of ANXA2 mRNA] (PMID 15152939)
- [Fluorouracil co-treated with Irinotecan] results in decreased expression of AP2S1 mRNA (PMID 16391804)
- TP53 protein affects the reaction [Fluorouracil results in decreased expression of AP3S1 mRNA] (PMID 15016801)
- APBA2 protein affects the susceptibility to Fluorouracil (PMID 16217747)
- APBB2 protein affects the susceptibility to Fluorouracil (PMID 16217747)
- APEX1 protein mutant form results in increased susceptibility to Fluorouracil (PMID 19470598)
- ursodoxicoltaurine inhibits the reaction [Fluorouracil results in decreased expression of APOB mRNA] (PMID 32535746)
- APOBEC3C protein affects the susceptibility to Fluorouracil (PMID 15352031)
- APOC1 protein affects the susceptibility to Fluorouracil (PMID 16217747)
- AREG affects the susceptibility to Fluorouracil (PMID 15067352)
- ARF1 protein affects the susceptibility to [Fluorouracil co-treated with Irinotecan analog] (PMID 18927307)
- ARF3 protein affects the susceptibility to Fluorouracil (PMID 15548681)
- ARID5B protein affects the susceptibility to Fluorouracil (PMID 16217747)
- ARL6IP5 protein affects the susceptibility to [Fluorouracil co-treated with Leucovorin co-treated with Cisplatin] (PMID 22452940)
- ARL6IP5 protein affects the susceptibility to [Fluorouracil co-treated with Leucovorin co-treated with Oxaliplatin] (PMID 22452940)
- TP53 protein affects the reaction [Fluorouracil results in decreased expression of ARMCX1 mRNA] (PMID 15016801)
- ASAH1 protein affects the susceptibility to Fluorouracil (PMID 16217747)
- TP53 protein affects the reaction [Fluorouracil results in decreased expression of ASAH1 mRNA] (PMID 15016801)
- [Fluorouracil co-treated with Irinotecan] results in decreased expression of ASS1 mRNA (PMID 16391804)
- TP53 protein affects the reaction [Fluorouracil results in increased expression of ATF3 mRNA] (PMID 15016801)
- ATM protein results in decreased susceptibility to Fluorouracil (PMID 35608750)
- TP53 protein affects the reaction [Fluorouracil results in decreased expression of ATP5F1D mRNA] (PMID 15016801)
- ATP5PO mRNA results in increased susceptibility to [Leucovorin co-treated with Fluorouracil co-treated with Irinotecan] (PMID 17327601)
- [Fluorouracil co-treated with Irinotecan] results in increased expression of ATP6 mRNA (PMID 16391804)
- ATP7B mRNA results in increased susceptibility to Fluorouracil (PMID 18593893)
- ATP9A protein affects the susceptibility to Fluorouracil (PMID 15352031)
- TP53 protein affects the reaction [Fluorouracil results in decreased expression of ATXN10 mRNA] (PMID 15016801)
- BAG3 protein affects the susceptibility to Fluorouracil (PMID 16217747)
- BAK1 mRNA results in increased susceptibility to Fluorouracil (PMID 18593893)
- mithramycin A inhibits the reaction [Fluorouracil results in increased expression of BAK1 protein] (PMID 15489892)
- Aspirin promotes the reaction [Fluorouracil results in increased expression of BAX protein] (PMID 15986848)
- BAX protein results in increased susceptibility to Fluorouracil (PMID 11062132, 16686938)
- Cadmium Chloride affects the reaction [Fluorouracil affects the expression of BAX mRNA] (PMID 23941782)
- [[Chlorpyrifos co-treated with decamethrin co-treated with polymarcine co-treated with Glyphosate] results in decreased susceptibility to Fluorouracil] which results in decreased expression of BAX mRNA (PMID 32800223)
- [[Chlorpyrifos co-treated with decamethrin co-treated with polymarcine co-treated with Glyphosate] results in decreased susceptibility to Fluorouracil] which results in decreased expression of BAX protein (PMID 32800223)
- [Docosahexaenoic Acids co-treated with Fluorouracil] results in increased expression of BAX mRNA (PMID 19015929)
- Fluorouracil affects the reaction [Cadmium Chloride affects the expression of BAX mRNA] (PMID 23941782)
- Fluorouracil affects the reaction [rebamipide results in decreased expression of BAX protein] (PMID 29054700)
- [Fluorouracil co-treated with gamma-Tocopherol] results in increased expression of BAX mRNA (PMID 31587439)
- [Fluorouracil co-treated with Irinotecan co-treated with Vorinostat] results in increased expression of BAX protein (PMID 15754201)
- Fluorouracil promotes the reaction [andrographolide affects the folding of BAX protein] (PMID 19097688)
- Fluorouracil promotes the reaction [Aspirin results in increased expression of BAX protein] (PMID 15986848)
- Fluorouracil promotes the reaction [[Doxorubicin co-treated with Paclitaxel] results in increased expression of BAX protein] (PMID 16168113)
- Fluorouracil promotes the reaction [Plant Extracts results in increased expression of BAX protein] (PMID 18834353)
- IFNA1 protein promotes the reaction [Fluorouracil results in increased expression of BAX mRNA] (PMID 17045692)
- rebamipide inhibits the reaction [Fluorouracil results in increased expression of BAX protein] (PMID 29054700)
- [SM-1 compound co-treated with Fluorouracil] results in increased expression of BAX protein (PMID 28599477)
- SM-1 compound promotes the reaction [Fluorouracil results in increased expression of BAX mRNA] (PMID 28599477)
- [wogonin co-treated with Fluorouracil] results in increased expression of BAX protein (PMID 20570612)
- BBC3 protein results in increased susceptibility to Fluorouracil (PMID 16481741)
- [[Chlorpyrifos co-treated with decamethrin co-treated with polymarcine co-treated with Glyphosate] results in decreased susceptibility to Fluorouracil] which results in decreased expression of BBC3 mRNA (PMID 32800223)
- mithramycin A inhibits the reaction [Fluorouracil results in increased expression of BBC3 protein] (PMID 15489892)
- TP53 protein affects the reaction [Fluorouracil results in increased expression of BBC3 mRNA] (PMID 15016801)
- TP53 protein affects the reaction [Fluorouracil results in increased expression of BBC3 protein] (PMID 14665630)
- BBS4 mRNA affects the susceptibility to [Paclitaxel co-treated with Fluorouracil co-treated with Doxorubicin co-treated with Cyclophosphamide] (PMID 16896004)
- BBX protein affects the susceptibility to Fluorouracil (PMID 16217747)
- BCAR3 protein affects the susceptibility to Fluorouracil (PMID 15352031)
- BCAS4 protein affects the susceptibility to Fluorouracil (PMID 16217747)
- TP53 protein affects the reaction [Fluorouracil results in decreased expression of BCAT1 mRNA] (PMID 15016801)
- BAY 11-7085 inhibits the reaction [[Fluorouracil co-treated with RNF34 protein] results in increased expression of BCL2 mRNA] (PMID 16407826)
- BCL2 protein affects the susceptibility to Fluorouracil (PMID 15177426, 16332177, 16412276)
- BCL2 protein results in decreased susceptibility to Fluorouracil (PMID 17439414)
- Cadmium Chloride affects the reaction [Fluorouracil affects the expression of BCL2 protein] (PMID 23941782)
- [[Chlorpyrifos co-treated with decamethrin co-treated with polymarcine co-treated with Glyphosate] results in decreased susceptibility to Fluorouracil] which results in increased expression of BCL2 mRNA (PMID 32800223)
- [[Chlorpyrifos co-treated with decamethrin co-treated with polymarcine co-treated with Glyphosate] results in decreased susceptibility to Fluorouracil] which results in increased expression of BCL2 protein (PMID 32800223)
- [Docosahexaenoic Acids co-treated with Fluorouracil] results in decreased expression of BCL2 mRNA (PMID 19015929)
- Fluorouracil affects the reaction [Cadmium Chloride affects the expression of BCL2 mRNA] (PMID 23941782)
- Fluorouracil affects the reaction [rebamipide results in increased expression of BCL2 protein] (PMID 29054700)
- [Fluorouracil co-treated with gamma-Tocopherol] results in decreased expression of BCL2 mRNA (PMID 31587439)
- [Fluorouracil co-treated with Irinotecan co-treated with Vorinostat] results in decreased expression of BCL2 protein (PMID 15754201)
- [Fluorouracil co-treated with Irinotecan] results in decreased expression of BCL2 mRNA (PMID 16391804)
- [Fluorouracil co-treated with Irinotecan] results in decreased expression of BCL2 protein (PMID 16391804)
- [Fluorouracil co-treated with RNF34 protein] results in increased expression of BCL2 mRNA (PMID 16407826)
- [Fluorouracil co-treated with RNF34 protein] results in increased expression of BCL2 protein (PMID 16596200)
- Fluorouracil promotes the reaction [gambogic acid results in decreased expression of BCL2 mRNA] (PMID 19084572)
- Gemcitabine inhibits the reaction [Fluorouracil results in decreased expression of BCL2 mRNA] (PMID 16929163)
- Gemcitabine inhibits the reaction [Fluorouracil results in decreased expression of BCL2 protein] (PMID 16929163)
